A lipid-related gene of Macaca mulatta (LIPID MAPS Proteome Database).

EC Number: 1.14.14.1
Summary: member of the p450II odorant-processing subfamily; may play a role in olfactory sensory reception [RGD, Feb 2006]
Domains: Cytochrome P450; Cytochrome P450, E-class, group I; Cytochrome P450, E-class, group I, CYP2A-like; Cytochrome P450, conserved site

The entry described above is Cyp2g1, cytochrome P450, family 2, subfamily g, polypeptide 1 (Macaca mulatta).